ERBB2 (erb-b2 receptor tyrosine kinase 2)
Homo sapiens, OmniPath curated transcription factor targets

Targets, with the resources that list them (3):
- HES1 (hes family bHLH transcription factor 1): KEGG
- HEY1 (hes related family bHLH transcription factor with YRPW motif 1): KEGG
- RABGAP1L (RAB GTPase activating protein 1 like): KEGG
